Candidate Homo sapiens genes, from OCR of the figure and alias matching: MYC, NPM1, CDKN2A, MDM2, TP53, CD48

Caption: Mutated NMP attenuates an oncosuppressor pathway and enhances an oncogenic one. Normal cell: NPM is mainly localized in the nucleolus and is required for nucleolar accumulation and stability of FBW7γ and ARF. This is relevant for the control of MYC turnover and provides an active pool of ARF ready to inactivate the HDM2-mediated p53 degradation in response to cellular stress. AML blast: NPM-mut is mainly localized to the cytoplasm and causes cytoplasmic delocalization and degradation of ARF and FBW7γ. As a consequence, HDM2 can induce ubiquitination/degradation of p53, and MYC accumulates and activates its target genes.
Paper: Playing both sides: nucleophosmin between tumor suppression and oncogenesis. Pier Paolo Di Fiore. J Cell Biol. 2008 Jul 14;182(1):7-9. PMC2447893, Figure 1
Pathway figure: Mutated NMP attenuates an oncosuppressor pathway and enhances an oncogenic one
